Pathway figure: Long-Lived AMUPA Mice Show Attenuation of Cardiac Aging and Leptin-Dependent Cardioprotection
Paper: Long-Lived αMUPA Mice Show Attenuation of Cardiac Aging and Leptin-Dependent Cardioprotection. Esther Levy, et al. PLoS One. 2015;10(12):e0144593. PMC4681471, F8

Caption: αMUPA mice show a life-long increase in leptin levels at baseline and twice elevated leptin levels post MI. Anti-leptin antibodies or inhibitors of leptin signaling through the leptin receptor OB-R (Wartmannin and AG-490) abrogated the αMUPA cardioprotection, suggesting the involvement of leptin, pSTAT3 and pAKT in the protective process. pSTAT3 and pAKT, both implicated in the inhibition of mPTP opening, could lead to cardioprotection by preserving the closed state of mPTP [,,]. Conversely, CR leads to a decrease in leptin but an increase in adiponectin levels and AMPK activation, a pathway involved in CR-induced cardioprotection []. Phosphorylated AMPK, as well as pAKT, can in turn activate endothelial nitric oxide synthase (eNOS) and thus elevate the generation of nitric oxide (NO), another component implicated in the inhibition of mPTP opening [].
